MNXR156663: EX abg4

Reaction: 4-aminobenzoate-glutamate (MNXM1092497) [side 1] = 4-aminobenzoate-glutamate (MNXM1092497) [side 2]
Mass and charge balanced. Transport between compartments.
Compounds:
- 4-aminobenzoate-glutamate (MNXM1092497; biggM:abg4)

The same reaction in each source database:
- BiGG EX_abg4_e (EX abg4): 4-aminobenzoate-glutamate [model boundary] = 4-aminobenzoate-glutamate [extracellular]
